A KEGG ortholog group

[Reactions catalysed]
* 6-Phospho-beta-D-glucosyl-(1,4)-D-glucose + H2O <=> D-Glucose + D-Glucose 6-phosphate (R00839)
* Arbutin 6-phosphate + H2O <=> Hydroquinone + beta-D-Glucose 6-phosphate (R05133)
* Salicin 6-phosphate + H2O <=> Salicyl alcohol + beta-D-Glucose 6-phosphate (R05134)
* Sinigrin-6-phosphate + H2O <=> Allyl isothiocyanate + Sulfate + D-Glucose 6-phosphate (R13792)

[Pathways]
* Glycolysis / Gluconeogenesis (map00010)
* Starch and sucrose metabolism (map00500)
* Glucosinolate biosynthesis (map00966)
* Biosynthesis of secondary metabolites (map01110)

[Functional classification]
* Enzymes > 3. Hydrolases > 3.2  Glycosylases > 3.2.1  Glycosidases, i.e. enzymes that hydrolyse O- and S-glycosyl compounds > 3.2.1.86  this ortholog

The ortholog described above: 6-phospho-beta-glucosidase
KEGG ortholog K01223
Symbol: bglA
EC: 3.2.1.86

[Genes in model organisms]
* Escherichia coli K-12 MG1655: ascB, bglA, bglB
* Bacillus subtilis subsp. subtilis 168: bglC, gmuD, bglH, bglA

[Cross-references]
* COG: COG2723
* GO: 0008706
* CAZy: GT1
